The metabolic pathways of mevalonate biosynthesis from acetate
Microbial production of mevalonate by recombinant Escherichia coli using acetic acid as a carbon source. Xin Xu, et al. Bioengineered. 2018;9(1):116-123. PMC5972924, F1

The metabolic pathways of mevalonate biosynthesis from acetate. Solid line: mevalonate biosynthesis pathway used in this study; dotted line: acetate assimilation pathway in E. coli. Genes in upper pathway: acs, for acetyl-CoA synthase; Genes in lower pathway: mvaE, for acetyl-CoA acetyltransferase; mvaS, for HMG-CoA synthase.

Text mining of the figure suggests these Homo sapiens genes: PTCRA
